Pathway figure: Gene‐by‐age interaction miRNA–mRNA network analysis
Paper: Circulating microRNA signature of genotype‐by‐age interactions in the long‐lived Ames dwarf mouse. Berta Victoria, et al. Aging Cell. 2015 Dec;14(6):1055-1066. PMC4693471, F2
Text mining of the figure suggests these Homo sapiens genes: SYP, STXBP1, VAMP2, SNAP25, PTK2, CXCR4, BOC, NTF3, CPLX2, NR4A2, MIR342, SLIT3, BDNF, ALCAM, NTN1, RTN4, NRN1, FOXG1, ANK3, DCX, GAS1, MYCBP2, NOTCH1, NUMBL, SEMA4F, ATOH1, BCL2, CDH4, CELSR3, NCOA1, MSX1, ABLIM3, TEAD3, RAI14, MAML2, ASB1, NOTCH2, YAF2, DGKZ, FOXO1, MAF, HMGB1, PTF1A, TRANK1, AGAP2, MED12, SHANK3, TBX20, TANC2, NSD1, ZDHHC17, ATXN7, SIX3, ANKRD12, LEF1, ANKS1B, GABPB2, USF1, NFKBIZ, ELF4, PPARGC1B, MTA2, SATB2, HNF4A, TEX14

Caption: Gene‐by‐age interaction miRNA–mRNA network analysis. Five subnetworks of miRNA‐overtargeted transcripts enriched for biological processes and molecular functions relevant to aging are presented. (a) Calcium modulating Wnt receptor signaling pathway; (b) SNARE/syntaxin binding; (c) cell projection morphogenesis; (d) positive regulation of transcription; (e) genes containing ankyrin repeats. Noticeable is a complex pattern of hubs and interhub interactions that underscore a relevant cross talk among pathways. The genotype‐by‐age (GbA) miRNA–mRNA interaction network was constructed in Cytoscape 3.0.2 software as described in . Red/blue boxes: positive/negative GbA miRNAs. Cyan ovals: mRNAs (predicted to be downregulated).
